EC 3.6.1.63: alpha-D-ribose 1-methylphosphonate 5-triphosphate diphosphatase

Reaction catalysed:
- alpha-D-ribose 1-methylphosphonate 5-triphosphate + H2O = alpha-D-ribose 1-methylphosphonate 5-phosphate + diphosphate + H(+)
Comments:
- Isolated from the bacterium Escherichia coli.
Class: Hydrolases (EC 3.-.-.-) > Acting on acid anhydrides (EC 3.6.-.-) > In phosphorus-containing anhydrides (EC 3.6.1.-)
Rhea reactions: alpha-D-ribose 1-methylphosphonate 5-triphosphate + H2O = alpha-D-ribose 1-methylphosphonate 5-phosphate + diphosphate + H(+) (RHEA:34683)

Swiss-Prot proteins (1 in 1 organisms):
- Escherichia coli (strain K12): phnM (P16689)
